# Ivd, isovaleryl-CoA dehydrogenase (Rattus norvegicus)

Lipid-related gene in the LIPID MAPS Proteome Database (LMP012411). Gene ID 24513. UniProt P12007.

Alternate names: isovaleryl-CoA dehydrogenase, mitochondrial; isovaleryl coenzyme A dehydrogenase;
Map Location: 3q35
EC Number: 1.3.8.4
Summary: is an acyl-CoA dehydrogenase involved in leucine metabolism [RGD, Feb 2006]
Catalytic Activity: Isovaleryl-CoA + electron-transfer flavoprotein = 3-methylcrotonyl-CoA + reduced electron-transfer flavoprotein
Cofactor: Name=FAD; Xref=ChEBI:CHEBI:57692; Evidence= ;
Pathway: Amino-acid degradation; L-leucine degradation; (S)-3- hydroxy-3-methylglutaryl-CoA from 3-isovaleryl-CoA: step 1/3.
Similarity: Belongs to the acyl-CoA dehydrogenase family
Subcellular Location: Mitochondrion matrix .
Subunit: Homotetramer.
KEGG pathways: Leucine degradation, leucine => acetoacetate + acetyl-CoA; Metabolic pathways; Valine, leucine and isoleucine degradation
Reactome pathways: Branched-chain amino acid catabolism; Metabolism; Metabolism of amino acids and derivatives
GO function: flavin adenine dinucleotide binding (IEA); isovaleryl-CoA dehydrogenase activity (IDA)
GO process: fatty acid beta-oxidation using acyl-CoA dehydrogenase (IC); leucine catabolic process (IDA); leucine metabolic process (TAS); protein homooligomerization (TAS)
GO component: mitochondrial matrix (IDA); mitochondrial membrane (IDA)
Domains: Acyl-CoA dehydrogenase, conserved site; Acyl-CoA dehydrogenase/oxidase C-terminal; Acyl-CoA dehydrogenase/oxidase, N-terminal; Acyl-CoA dehydrogenase/oxidase, N-terminal and middle domain; Acyl-CoA oxidase/dehydrogenase, central domain